Anthocyanin biosynthesis in Rhododendron delavayi (Rhododendron) (Rhododendron arboreum subsp. delavayi)

Class: Pigment biosynthesis

Member: Anthocyanidin 3-O-galactosyltransferase 3GT1, gene 3GT1, UniProt P0DO58, EC 2.4.1.115, 2.4.1.294
  cyanidin + UDP-alpha-D-galactose => cyanidin 3-O-beta-D-galactoside + UDP + H(+) [RHEA:35631] PMID:35651780
  cyanidin + UDP-alpha-D-glucose => cyanidin 3-O-beta-D-glucoside + UDP + H(+) [RHEA:60100] PMID:35651780
  delphinidin + UDP-alpha-D-glucose => delphinidin 3-O-beta-D-glucoside + UDP [RHEA:61500] PMID:35651780
  malvidin + UDP-alpha-D-glucose => malvidin 3-O-beta-D-glucoside + UDP [RHEA:61512] PMID:35651780
  delphinidin + UDP-alpha-D-galactose => delphinidin 3-O-beta-D-galactoside + UDP + H(+) [RHEA:74119] PMID:35651780
  pelargonidin + UDP-alpha-D-galactose => pelargonidin 3-O-beta-D-galactoside betaine + UDP [RHEA:74123] PMID:35651780
  peonidin + UDP-alpha-D-galactose => peonidin 3-O-beta-D-galactoside + UDP [RHEA:74127] PMID:35651780
  malvidin + UDP-alpha-D-galactose => malvidin 3-O-beta-D-galactoside + UDP + H(+) [RHEA:74131] PMID:35651780
  petunidin + UDP-alpha-D-galactose => petunidin 3-O-beta-D-galactoside + UDP [RHEA:74135] PMID:35651780
  an anthocyanidin + UDP-alpha-D-glucose + H(+) => an anthocyanidin 3-O-beta-D-glucoside + UDP [RHEA:20093] PMID:35651780
  an anthocyanidin + UDP-alpha-D-galactose => an anthocyanidin 3-O-beta-D-galactoside + UDP [RHEA:74115] PMID:35651780
  Function: Flavonoid 3-O-glycosyltransferase involved in the biosynthesis of anthocyanins conferring flower red/pink colors, mainly anthocyanidin 3-O-glycosides (PubMed:35651780). Catalyzes the addition of UDP-sugar to the 3-OH of anthocyanidin, with a preference for UDP-galactose (UDP-Gal) as sugar donor and cyanidin as substrate; able to use delphinidin, pelargonidin, peonidin, malvidin and petunidin as substrates in the presence of UDP-Gal (PubMed:35651780). Can also use UDP-glucose (UDP-Glu) as sugar donor with delphinidin, cyanidin and malvidin as substrates, but not active on pelargonidin, peonidin and petunidin (PubMed:35651780).
  Evidence for the pathway: experimental (PMID:35651780)
Member: Anthocyanidin 3-O-galactosyltransferase 3GT6, gene 3GT6, UniProt P0DO59, EC 2.4.1.115, 2.4.1.294
  cyanidin + UDP-alpha-D-galactose => cyanidin 3-O-beta-D-galactoside + UDP + H(+) [RHEA:35631] PMID:35651780
  cyanidin + UDP-alpha-D-glucose => cyanidin 3-O-beta-D-glucoside + UDP + H(+) [RHEA:60100] PMID:35651780
  delphinidin + UDP-alpha-D-glucose => delphinidin 3-O-beta-D-glucoside + UDP [RHEA:61500] PMID:35651780
  peonidin + UDP-alpha-D-glucose => peonidin 3-O-beta-D-glucoside + UDP [RHEA:61508] PMID:35651780
  pelargonidin + UDP-alpha-D-glucose => pelargonidin 3-O-beta-D-glucoside + UDP [RHEA:61504] PMID:35651780
  delphinidin + UDP-alpha-D-galactose => delphinidin 3-O-beta-D-galactoside + UDP + H(+) [RHEA:74119] PMID:35651780
  pelargonidin + UDP-alpha-D-galactose => pelargonidin 3-O-beta-D-galactoside betaine + UDP [RHEA:74123] PMID:35651780
  peonidin + UDP-alpha-D-galactose => peonidin 3-O-beta-D-galactoside + UDP [RHEA:74127] PMID:35651780
  petunidin + UDP-alpha-D-galactose => petunidin 3-O-beta-D-galactoside + UDP [RHEA:74135] PMID:35651780
  petunidin + UDP-alpha-D-glucose => petunidin 3-O-beta-D-glucoside + UDP [RHEA:74139] PMID:35651780
  an anthocyanidin + UDP-alpha-D-glucose + H(+) => an anthocyanidin 3-O-beta-D-glucoside + UDP [RHEA:20093] PMID:35651780
  an anthocyanidin + UDP-alpha-D-galactose => an anthocyanidin 3-O-beta-D-galactoside + UDP [RHEA:74115] PMID:35651780
  Evidence for the pathway: experimental (PMID:35651780)
